Type: protein
Organism: Homo sapiens

Curated causal relations that act on it:
SOSTDC1 (Sclerostin domain-containing protein 1) down-regulates the activity of [this protein] (indirect).
  Evidence (PMID 22829579; Mus musculus): Our laboratory identified an almost twofold upregulation of sclerostin domain-containing 1 (Sostdc1; also referred to as WISE, USAG-1, ectodin), a dual Bmp/Wnt inhibitor, in postnatal day (P)1 pancreata from transgenic mice misexpressing hepatocyte nuclear factor (Hnf)6 in islet endocrine cells.

Regulated entity: WNT2B
Identifier: Q93097
Protein name: Protein Wnt-2b